Ligand: tamoxifen
Type: synthetic organic, approved drug

Targets:
- Estrogen receptor-α [ESR1] (agonist; pKi 7.8; human; PMID 9048584)
- Estrogen receptor-α [ESR1] (antagonist; pKi 7.8; human; PMID 9048584)
- Estrogen receptor-β [ESR2] (agonist; pKi 7.2; human; PMID 9048584)
- Estrogen receptor-β [ESR2] (antagonist; pKi 7.2; human; PMID 9048584)
- GPER [GPER1] (agonist, full agonist; pKi 6.0; human; PMID 15539556)
- Maxi Cl- (activator, non-selective; human)
- VRAC (channel blocker, non-selective; human)